# divinyl protochlorophyllide a 8-vinyl-reductase
KEGG ortholog K04036
Symbol: bchJ
EC: 1.-.-.-

Reactions catalysed:
- Divinylprotochlorophyllide + 2 H+ <=> Protochlorophyllide (R06271)

Pathways:
- Porphyrin metabolism (map00860)
- Metabolic pathways (map01100)
- Biosynthesis of secondary metabolites (map01110)

References:
- Suzuki JY and Bauer CE. Altered monovinyl and divinyl protochlorophyllide pools in bchJ mutants of Rhodobacter capsulatus. Possible monovinyl substrate discrimination of light-independent protochlorophyllide reductase. J Biol Chem 270:3732-40 (1995) PMID:7876113
